UMP biosynthesis via de novo pathway in Leptospira borgpetersenii serovar Hardjo-bovis (strain L550)

Class: Pyrimidine metabolism

Sub-pathway: (S)-dihydroorotate from bicarbonate
Step 1 of 3: Carbamoyl phosphate synthase small chain, gene carA (LBL_2116), UniProt Q04ZG6, EC 6.3.5.5
  hydrogencarbonate + L-glutamine + 2 ATP + H2O = carbamoyl phosphate + L-glutamate + 2 ADP + phosphate + 2 H(+) [RHEA:18633]
  L-glutamine + H2O = L-glutamate + NH4(+) [RHEA:15889]
  Evidence for the pathway: by sequence model
Step 2 of 3: Aspartate carbamoyltransferase catalytic subunit, gene pyrB (LBL_2345), UniProt Q04YW0, EC 2.1.3.2
  carbamoyl phosphate + L-aspartate = N-carbamoyl-L-aspartate + phosphate + H(+) [RHEA:20013]
  Evidence for the pathway: by sequence model

Sub-pathway: UMP from orotate
Step 1 of 2: Orotate phosphoribosyltransferase, gene pyrE (LBL_0950), UniProt Q053K4, EC 2.4.2.10
  orotidine 5'-phosphate + diphosphate = orotate + 5-phospho-alpha-D-ribose 1-diphosphate [RHEA:10380]
  Cofactors: Mg(2+)
  Function: Catalyzes the transfer of a ribosyl phosphate group from 5-phosphoribose 1-diphosphate to orotate, leading to the formation of orotidine monophosphate (OMP).
  Evidence for the pathway: by sequence model
Step 2 of 2: Orotidine 5'-phosphate decarboxylase, gene pyrF (LBL_4241), UniProt Q04WJ4, EC 4.1.1.23
  orotidine 5'-phosphate + H(+) = UMP + CO2 [RHEA:11596]
  Evidence for the pathway: by sequence model
